Pathway figure: Wnt signaling regulates myofibroblast differentiation
Paper: Non-Canonical Wnt11 Signaling Regulates Pulmonary Fibrosis via Fibroblast and Alveolar Epithelial Type II Cell Crosstalk. Francina Gonzalez De Los Santos, et al. Int J Mol Sci. 2026 Jan;27(1). PMC12785642, F5
Possible Homo sapiens genes, matched automatically to the figure's text: WNT11, WNT3A, SMAD3, CTNNB1, APC, ACTA2
Possible Mus musculus genes, matched automatically to the figure's text: Wnt11, Wnt3a, Smad3, Ctnnb1, Apc, Acta2

Caption: Wnt signaling regulates myofibroblast differentiation. Canonical Wnt signaling is activated when Wnt3a binds to the LRP and Frizzled receptors, triggering an intracellular signaling cascade. Assembly of the destruction complex, comprising GSK-3β, CKIα, Axin and APC, promotes β-catenin phosphorylation and degradation; however, Wnt activation inhibits this process, allowing β-catenin to accumulate and translocate into the nucleus. Nuclear β-catenin then associates with TCF/LEF transcription factors to induce expression of target genes such as Wnt11. Wnt11 can be secreted by fibroblasts and activate non-canonical Wnt signaling by binding to Frizzled receptors and the LRP complex, leading to activation of the JNK/c-Jun pathway and subsequent transcription of Acta2. During bleomycin-induced lung injury, increased TGF-β further stimulates alveolar type II epithelial cells to secrete Wnt11, thereby enhancing paracrine activation of the non-canonical pathway. In addition, TGF-β upregulates Wnt11 transcription through Smad3-dependent mechanisms. Together, canonical and non-canonical Wnt signaling coordinate fibroblast-to-myofibroblast differentiation through distinct yet complementary pathways. Figure generated with BioRender. Created in BioRender. Gonzalez De Los Santos, F. (2025). https://BioRender.com/dvqk9o9
